MNXR194060: reaction in the MetaNetX namespace

Reaction: 3 2-oxoglutarate + gibberellin A53 + 3 O2 = 3 CO2 + H(+) + 3 succinate + gibberellin A17 + H2O
Mass and charge balanced.
Compounds:
- 2-oxoglutarate (MNXM1368744; chebi:16810), C5H4O5, charge -2, SMILES O=C([O-])CCC(=O)C(=O)[O-]
- gibberellin A53 (MNXM734814; chebi:143954), C20H26O5, charge -2, SMILES C=C1C[C@]23C[C@@]1(O)CC[C@H]2[C@]1(C)CCC[C@@](C)(C(=O)[O-])[C@H]1[C@@H]3C(=O)[O-]
- O2 (MNXM735438; chebi:15379), O2, charge 0, SMILES O=O
- CO2 (MNXM13; chebi:16526), CO2, charge 0, SMILES O=C=O
- H(+) (MNXM1; mnx:PROTON), H, charge 1, SMILES [H+]
- succinate (MNXM25; chebi:30031), C4H4O4, charge -2, SMILES O=C([O-])CCC(=O)[O-]
- gibberellin A17 (MNXM727140; chebi:143958), C20H23O7, charge -3, SMILES C=C1C[C@]23C[C@@]1(O)CC[C@H]2[C@]1(C(=O)[O-])CCC[C@@](C)(C(=O)[O-])[C@H]1[C@@H]3C(=O)[O-]
- H2O (WATER; mnx:WATER), H2O, charge 0, SMILES [H]O[H]

The same reaction in each source database:
- Rhea 60792: gibberellin A53 + 3 2-oxoglutarate + 3 O2 = gibberellin A17 + 3 succinate + 3 CO2 + H2O + H(+)
